Compound: Diisodecyl phthalate
KEGG compound C14578

Properties:
* Formula: C28H46O4
* Exact mass: 446.3396
* Mol weight: 446.66

Cross-references:
* CAS: 26761-40-0
* PubChem: 17395578
* ChEBI: 34709
* J-GLOBAL: J3.799K
